Category: Hereditary motor and sensory neuropathy with optic atrophy (disorder)
Organism: Homo sapiens
Source: DisGeNet, disease

Members (2):
- MFN2, SLC25A46